Organism: Methanosarcina mazei (strain ATCC BAA-159 / DSM 3647 / Goe1 / Go1 / JCM 11833 / OCM 88) (Methanosarcina frisia)

Sub-pathway: AMP from ADP
Step 1 of 1: Adenylate kinase, gene adk (MM_2148), UniProt Q8PV26, EC 2.7.4.3
  AMP + ATP = 2 ADP [RHEA:12973]
  Location: Cytoplasm
  Evidence for the pathway: by sequence model

Pathway: AMP biosynthesis via salvage pathway (purine metabolism) in Methanosarcina mazei (strain ATCC BAA-159 / DSM 3647 / Goe1 / Go1 / JCM 11833 / OCM 88) (Methanosarcina frisia).
